Proposed signalling pathway involved in the cardiac remodelling process in the absence of natriuretic peptide receptor-A (NPRA)/cGMP signalling
Regulation of cardiac angiotensin-converting enzyme and angiotensin AT1 receptor gene expression in Npr1 gene-disrupted mice. Kailash N Pandey, et al. Clin Exp Pharmacol Physiol. ;37(2):e70-e77. PMC4317343, F3

Diagram of the proposed signalling pathway involved in the cardiac remodelling process in the absence of natriuretic peptide receptor-A (NPRA)/cGMP signalling. Disruption of atrial natriuretic peptide (ANP)/NPRA signalling leads to increased activation of the renin–angiotensin system (RAS). Activation of the RAS has been shown to activate increased generation of reactive oxygen species (ROS). This leads to activation and dissociation of nuclear factor (NF)-kB and activator protein (AP)-1 transcription factor subunits from the complex in the cytoplasm and translocation into the nucleus, which activates pro-inflammatory cytokine genes, leading to medial thickening and perivascular fibrosis, in turn promoting cardiac remodelling, hypertrophy and heart failure. KHD, kinase homology domain; GC, guanylate cyclase; AngII, angiotensin II. Reproduced with permission from Vellaichamy et al.

Text mining of the figure suggests these Homo sapiens genes: NPPA, MTG1, KRAS, HRAS, NRAS, FOS, FOSB, JUN, JUNB, JUND, NFKB1
